Possible Homo sapiens genes, matched automatically to the figure's text: CDK4, CDK2, HLA-G

Caption: Matrix metalloproteinase-9 is involved in the SASP signaling pathway
Paper: Targeting vascular dementia: Molecular docking and dynamics of natural ligands against neuroprotective proteins. Zhizhong Wang, et al. PLoS One. 2025;20(10). PMC12488027, F3
Pathway figure: Matrix metalloproteinase-9 is involved in the SASP signaling pathway
